Organism: Mus musculus
Source: miRTarBase
Content: experimentally tested microRNA to target interactions; genes are those of the organism named

Weak evidence from HITS-CLIP聽, PMID 24038734 (1):
Phka1

microRNA: hsa-miR-98-3p
